2 reactions in ModelSEED biochemistry, ordered through shared intermediates.

1. rxn00297 | UDP-N-acetyl-D-glucosamine 2-epimerase | UDP-N-acetylglucosamine <=> UDP-N-acetyl-D-mannosamine | EC 5.1.3.14; dG'0 -0.6 +/- 0.0 kcal/mol (openTECR)
2. rxn27414 | UDPMANNACADEHYDROG-RXN.c | H2O + 2 NAD + UDP-N-acetyl-D-mannosamine <=> 2 NADH + 3 H+ + UDP-N-acetyl-beta-D-mannosaminouronate | EC 1.1.1.-, 1.1.1.336; dG'0 -2.5 +/- 0.6 kcal/mol (eQuilibrator)

These steps belong to the MetaCyc pathway UDP-N-acetyl-α-D-mannosaminouronate biosynthesis.
Classes: Lipopolysaccharide Biosynthesis; UDP-sugar Biosynthesis; Sugar Nucleotide Biosynthesis; Sugar Biosynthesis; Cell Structure Biosynthesis; Carbohydrate Biosynthesis
Contained in: enterobacterial common antigen biosynthesis; superpathway of UDP-N-acetylglucosamine-derived O-antigen building blocks biosynthesis